Reaction: H(+) [side 1] + heme b [side 1] + ADP [side 1] + phosphate [side 1] = heme b [side 2] + ATP [side 1] + H2O [side 1]
Mass and charge balanced. Transport between compartments.
Compounds:
- H(+) (MNXM1; mnx:PROTON), H, charge 1, SMILES [H+]
- heme b (MNXM249; chebi:60344), C34H30FeN4O4, charge -2, SMILES C=CC1=C(C)C2=CC3=C(C=C)C(C)=C4C=C5C(C)=C(CCC(=O)[O-])C6=[N+]5[Fe-2]5(N7C(=CC1=[N+]25)C(C)=C(CCC(=O)[O-])C7=C6)N43
- ADP (MNXM40333; chebi:456216), C10H12N5O10P2, charge -3, SMILES NC1=NC=NC2=C1N=CN2[C@@H]1O[C@H](COP(=O)([O-])OP(=O)([O-])[O-])[C@@H](O)[C@H]1O
- phosphate (MNXM9; chebi:43474), HO4P, charge -2, SMILES [H]OP(=O)([O-])[O-]
- ATP (MNXM3; chebi:30616), C10H12N5O13P3, charge -4, SMILES NC1=NC=NC2=C1N=CN2[C@@H]1O[C@H](COP(=O)([O-])OP(=O)([O-])OP(=O)([O-])[O-])[C@@H](O)[C@H]1O
- H2O (WATER; mnx:WATER), H2O, charge 0, SMILES [H]O[H]

The same reaction in each source database:
- BiGG: ADP C10H12N5O10P2 [cytosol] + H+ [cytosol] + Protoheme C34H30FeN4O4 [cytosol] + Phosphate [cytosol] = ATP C10H12N5O13P3 [cytosol] + H2O H2O [cytosol] + Protoheme C34H30FeN4O4 [extracellular]
- BiGG: ADP C10H12N5O10P2 [cytosol] + H+ [cytosol] + Protoheme C34H30FeN4O4 [cytosol] + Phosphate [cytosol] = ATP C10H12N5O13P3 [cytosol] + H2O H2O [cytosol] + Protoheme C34H30FeN4O4 [periplasm]
- MetaCyc: protoheme [outside] + ATP [inside] + H2O [inside] = protoheme [inside] + phosphate [inside] + ADP [inside] + H+ [inside]

Names: Heme transport via ABC system; Protoheme transport via ABC system periplasm to cytosol; ABC-type heme transporter
EC numbers: 3.6.3.41 (Transferred entry: 7.6.2.5); 7.6.2.5 (ABC-type heme transporter)
Source identifiers: BiGG HEMEti, BiGG PHEME2abcpp, MetaCyc TRANS-RXN0-162
MetaNetX MNXR195453
